MNXR120055: long-chain-fatty-acid--CoA ligase

Reaction: 18-hydroxyoctadecanoate + ATP + CoA = diphosphate + 18-hydroxystearoyl-CoA + AMP
Mass and charge balanced.
Compounds:
- 18-hydroxyoctadecanoate (MNXM101500; chebi:86046), C18H35O3, charge -1, SMILES O=C([O-])CCCCCCCCCCCCCCCCCO
- ATP (MNXM3; chebi:30616), C10H12N5O13P3, charge -4, SMILES NC1=NC=NC2=C1N=CN2[C@@H]1O[C@H](COP(=O)([O-])OP(=O)([O-])OP(=O)([O-])[O-])[C@@H](O)[C@H]1O
- CoA (MNXM727276; chebi:57287), C21H32N7O16P3S, charge -4, SMILES CC(C)(COP(=O)([O-])OP(=O)([O-])OC[C@H]1O[C@@H](N2C=NC3=C2N=CN=C3N)[C@H](O)[C@@H]1OP(=O)([O-])[O-])[C@@H](O)C(=O)NCCC(=O)NCCS
- diphosphate (MNXM11; chebi:33019), HO7P2, charge -3, SMILES [H]OP(=O)([O-])OP(=O)([O-])[O-]
- 18-hydroxystearoyl-CoA (MNXM147693; metacycM:CPD-17641), C39H66N7O18P3S, charge -4, SMILES CC(C)(COP(=O)([O-])OP(=O)([O-])OC[C@H]1O[C@@H](N2C=NC3=C2N=CN=C3N)[C@H](O)[C@@H]1OP(=O)([O-])[O-])[C@@H](O)C(=O)NCCC(=O)NCCSC(=O)CCCCCCCCCCCCCCCCCO
- AMP (MNXM728294; chebi:456215), C10H12N5O7P, charge -2, SMILES NC1=NC=NC2=C1N=CN2[C@@H]1O[C@H](COP(=O)([O-])[O-])[C@@H](O)[C@H]1O
EC numbers: 6.2.1.3 (long-chain-fatty-acid--CoA ligase)

The same reaction in each source database:
- MetaCyc RXN-16401: 18-hydroxystearate + coenzyme A + ATP => 18-hydroxystearoyl-CoA + diphosphate + AMP
- ModelSEED rxn43195: ATP + CoA + 18-hydroxyoctadecanoate = PPi + AMP + H+ + 18-hydroxy-octadecanoyl-CoA
